Possible Homo sapiens genes, matched automatically to the figure's text: HAO1, HPT, MRS2, NPS, CGAS, ADHFE1, RELA, SYT1, GORASP1, WNK1, IRF3, S100A4, ATL1, AIFM2, ATP8A2, CALCR, CALR, SLC6A8, HSPA1A, HSPA4, GPX4, HSP90AA1, HSP90B1, TRAP1, HSP90AB1, IL6, IFNA1, CYLD, TNMD, MFT2, TAM, STIM1, GNPTAB, LPO, RPLP0, TNF, HMGB1

Caption: Schematic illustration of the bimetallic photothermal immunological agent: dual-acting catalysts for ferroptosis induction and cGAS-STING pathway activation to augment tumor immunotherapy and generate robust immune memory
Paper: Dual-functional catalytic photothermal immunological agent for ferroptosis induction and cGAS-STING pathway activation: Enhancing tumor immunotherapy and generating robust immune memory. Haitao Yuan, et al. Mater Today Bio. 2026 Jun;38(NA). PMC13253198, S1
Pathway figure: Dual-functional catalytic photothermal immunological agent for ferroptosis induction and cGAS-STING pathway activation: Enhancing tumor immunotherapy and generating robust immune memory
